(-)-ABA (cpd03624) in ModelSEED biochemistry

formula C15H19O4, charge -1, mass 263.0; SMILES CC1=CC(=O)CC(C)(C)[C@@]1(O)/C=C/C(C)=C\C(=O)[O-]; InChIKey JLIDBLDQVAYHNE-YKALOCIXSA-M

Synonyms: (+)-(S)-ABA(1-); (+)-S-ABA; (+)-ABA; (+)-Abscisate; (+)-Abscisic acid; (+)-S-ABA(1-); (+)-abscisate; (2Z,4E)-5-[(1S)-1-hydroxy-2,6,6-trimethyl-4-oxocyclohex-2-en-1-yl]-3-methylpenta-2,4-dienoate

KEGG C06082; MetaCyc CPD-693; ChEBI 37569

Formed in:
- Farnesyldiphosphate => PPi + (-)-ABA (rxn01659)
- Xanthoxic acid <=> 2 H+ + (-)-ABA (rxn04765)
- H2O + O2 + Abscisic aldehyde => H2O2 + H+ + (-)-ABA (rxn04766, EC 1.2.3.14)
- Abscisic alcohol => (-)-ABA (rxn04768)
- H2O + Abscisic acid glucose ester => D-Glucose + H+ + (-)-ABA (rxn16569, EC 3.2.1.175)
- H2O + Abscisic acid glucose ester => H+ + beta-D-Glucose + (-)-ABA (rxn16570, EC 3.2.1.175)
- H2O + Abscisic acid glucose ester => H+ + (-)-ABA + alpha-D-Glucose (rxn16571, EC 3.2.1.175)
- O2 + Abscisic alcohol + NAD-P-OR-NOP <=> H2O + (-)-ABA + NADH-P-OR-NOP (rxn26766, EC 1.14.13.-)
- O2 + Abscisic aldehyde => H2O2 + (-)-ABA (rxn30564, EC 1.2.3.14-)
- NADP + O2 + Abscisic alcohol => H2O + NADPH + (-)-ABA (rxn37457, EC 1.14.13.-)
- NAD + O2 + Abscisic alcohol => H2O + NADH + (-)-ABA (rxn37458, EC 1.14.13.-)
- 2 O2 + Abscisic alcohol + 2 Reduced flavin <=> 3 H2O + 3 H+ + (-)-ABA + 2 Flavin (rxn40620)
- O2 + Abscisic aldehyde + Reduced flavin <=> H2O + 2 H+ + (-)-ABA + Flavin (rxn44508)
- H2O + (+)-abscisic acid D-glucopyranosyl ester => H+ + beta-D-Glucose + (-)-ABA (rxn49999)
Consumed in:
- NADPH + O2 + H+ + (-)-ABA => H2O + NADP + 8'-Hydroxyabscisate (rxn04981, EC 1.14.13.93)
- UDP-glucose + (-)-ABA <=> UDP + Abscisic acid glucose ester (rxn07406, EC 2.4.1.263)
- (-)-ABA + UDP-GLUCOSE <=> UDP + Abscisic acid glucose ester (rxn24655, EC 2.4.1.263)
- NADPH + O2 + (-)-ABA => NADP + 8'-Hydroxyabscisate (rxn30561, EC 1.14.13.93-)
- O2 + (-)-ABA + Reduced flavin <=> H2O + H+ + 8'-Hydroxyabscisate + Flavin (rxn41567, EC 1.14.14.eo)
- O2 + (-)-ABA + Reduced flavin <=> H2O + H+ + Flavin + 9'-HOABA (rxn42834)
- O2 + (-)-ABA + Reduced flavin <=> H2O + H+ + Flavin + (2Z,4E)-5-[1-hydroxy-2-(hydroxymethyl)-6,6-dimethyl-4-oxocyclohex-2-en-1-yl]-3-methylpenta-2,4-dienoic acid (rxn46067)
- O2 + (-)-ABA + reduced [NADPH--hemoprotein reductase] <=> H2O + H+ + 8'-Hydroxyabscisate + oxidized [NADPH--hemoprotein reductase] (rxn48793)